Text mining of the figure suggests these Homo sapiens genes: PDCD1, RPL17, CD274, RPL29P31

Caption: Diagrammatic illustration of immune checkpoint blockade therapies. Inhibiting the ligand–receptor interaction of PD-1/PD-L1 to prevent the activation of PD-1/PD-L1 signaling pathway, leading to T cell activation and reduction of tumor cell proliferation.
Paper: Nanotechnology-Based siRNA Delivery Systems to Overcome Tumor Immune Evasion in Cancer Immunotherapy. Kaili Deng, et al. Pharmaceutics. 2022 Jul;14(7):1344. PMC9315482, F6
Pathway figure: Nanotechnology-Based siRNA Delivery Systems to Overcome Tumor Immune Evasion in Cancer Immunotherapy
